Pathway figure: Colorectal cancer metastasis signaling pattern
Paper: ‘Druggable’ alterations detected by Ion Torrent in metastatic colorectal cancer patients. WEIJIA FANG, et al. Oncol Lett. 2014 Jun;7(6):1761-1766. PMC4049685, F2
Text mining of the figure suggests these Homo sapiens genes: EGF, CDA, EGFR, GRB2, ARRB1, KRAS, DVL1, RALGDS, SMAD2, RHO, UNK, BAD, E2F4, EOS, JUN, MYC, MT-CO2

Caption: Colorectal cancer metastasis signaling pattern. Colorectal cancer metastasis signaling is the the most commonly mutated canonical pathway, and includes Wnt, phosphoinositide 3-kinase (PI3K)/AKT and transforming growth factor (TGF)-β/SMAD signaling. The key mutated genes detected in the present study are highlighted in red.
